Reaction: CMP (MNXM1103302) + phosphatidylserine dioctadecanoyl (MNXM740002) = 1,2-dioctadecanoyl-sn-glycero-3-cytidine 5'-diphosphate (MNXM1369590) + L-serine (MNXM737787)
Not balanced or not checked.
Compounds:
- CMP (MNXM1103302; chebi:60377), C9H12N3O8P, charge -2, SMILES NC1=NC(=O)N([C@@H]2O[C@H](COP(=O)([O-])[O-])[C@@H](O)[C@H]2O)C=C1
- phosphatidylserine dioctadecanoyl (MNXM740002; seedM:cpd15557)
- 1,2-dioctadecanoyl-sn-glycero-3-cytidine 5'-diphosphate (MNXM1369590; chebi:104121), C48H89N3O15P2, charge 0, SMILES CCCCCCCCCCCCCCCCCC(=O)OC[C@H](COP(=O)(O)OP(=O)(O)OC[C@H]1O[C@@H](N2C=CC(N)=NC2=O)[C@H](O)[C@@H]1O)OC(=O)CCCCCCCCCCCCCCCCC
- L-serine (MNXM737787; chebi:33384), C3H7NO3, charge 0, SMILES [NH3+][C@@H](CO)C(=O)[O-]

The same reaction in each source database:
- ModelSEED: L-Serine + CDP-1,2-dioctadecanoylglycerol = CMP + 2 H+ + phosphatidylserine dioctadecanoyl

Names: Phosphatidylserine syntase (n-C18:0); PSSA180; CDP-diacylglycerol--serine O-phosphatidyltransferase
EC numbers: 2.7.8.8 (CDP-diacylglycerol--serine O-phosphatidyltransferase)
Source identifiers: ModelSEED rxn09210
MetaNetX MNXR146162
